Regulated entity: CAND2
Type: protein
Organism: Homo sapiens
Identifier: O75155
Protein name: Cullin-associated NEDD8-dissociated protein 2

Curated causal relations that act on it:
UBE3C (Ubiquitin-protein ligase E3C) destabilizes CAND2 by ubiquitination.
  Evidence (PMID 12692129; Mus musculus, C2C12 cell): We show that KIAA10 indeed associates with 26 S proteasomes in mammalian cells but that this interaction is likely to depend on contacts with a subunit(s) besides S2/Rpn1. Most importantly, we provide strong evidence that TIP120B (TBP-interacting protein 120B (22)) is a specific substrate that is targeted for degradation in skeletal muscle through KIAA10-catalyzed polyubiquitination.

CNOT3 (CCR4-NOT transcription complex subunit 3) acts, with unknown effect, on CAND2 by binding.
  Evidence (PMID 12207886; Mus musculus): Hnot3l is associated with tip120b / tip120b presumably affects tissue-specific transcriptional regulation via interaction with not3.